phenol phosphorylase subunit alpha
KEGG ortholog K25936
Symbol: ppsA
EC: 2.7.1.238

Reactions catalysed
* Phenol + ATP + H2O <=> Phenolic phosphate + AMP + Orthophosphate (R05625)

Pathways
* Aminobenzoate degradation (map00627)
* Microbial metabolism in diverse environments (map01120)

Functional classification
* Enzymes > 2. Transferases > 2.7  Transferring phosphorus-containing groups > 2.7.1  Phosphotransferases with an alcohol group as acceptor > 2.7.1.238  phenol phosphorylase

Cross-references
* COG: COG0574

References
* Schmeling S et al. Phenylphosphate synthase: a new phosphotransferase catalyzing the first step in anaerobic phenol metabolism in Thauera aromatica. J Bacteriol 186:8044-57 (2004) doi:10.1128/JB.186.23.8044-8057.2004
* Narmandakh A et al. Phosphorylation of phenol by phenylphosphate synthase: role of histidine phosphate in catalysis. J Bacteriol 188:7815-22 (2006) doi:10.1128/JB.00785-06
